Possible Mus musculus genes, matched automatically to the figure's text: Bmp7, Sparcl1, Smad4

Caption: SPARCL1 interacts with BMP7, BMP7 acts on TGF-β pathway receptors, and activation pathway affects cell differentiation
Paper: SPARCL1 promotes C2C12 cell differentiation via BMP7-mediated BMP/TGF-β cell signaling pathway. YuXin Wang, et al. Cell Death Dis. 2019 Nov;10(11):852. PMC6838091, F8
Pathway figure: SPARCL1 promotes C2C12 cell differentiation via BMP7-mediated BMP/TGFB cell signaling pathway
